Coumermycin D (cpd09223) in ModelSEED biochemistry

formula C43H47N3O18, charge -2, mass 893.0; SMILES CO[C@@H]1[C@@H](O)[C@@H](O)[C@H](Oc2ccc3c([O-])c(NC(=O)c4c[nH]c(C(=O)Nc5c([O-])oc6c(C)c(O[C@@H]7OC(C)(C)[C@H](OC)[C@@H](O)[C@H]7O)ccc6c5=O)c4C)c(=O)oc3c2C)OC1(C)C; InChIKey LDXVVMKKNKFGKZ-UYUGCTTCSA-L

KEGG C12480

Formed in:
- 2 S-Adenosyl-L-methionine + Coumermic acid + 2 dTDP-5-dimethyl-L-lyxose <=> 2 S-Adenosyl-homocysteine + 4 H+ + 2 dTDP + Coumermycin D (rxn04584)
Consumed in:
- Coumermycin D + 2 5-Methyl-pyrrole-2-carboxyl-[pcp] <=> Coumermycin (rxn07166)
- Coumermycin D + 2 Pyrrole-2-carboxyl-[pcp] <=> Coumermycin (rxn39767)